SynGO synapse annotation of Slc2a3
GO-CAM causal activity model. Organism: Rattus norvegicus.
Rationale: Results section: "Synaptic activity increases the surface expression of GLUT3" -Literal: "Immunostaining of hippocampal neurons with antibodies against the C-terminal domain of GLUT3 (redabel; rhodamine) and synaptophysin (green label; fluorescein) showed GLUT3 staining in dendrites and in the cell body (Fig. 1C); synaptophysin staining was noted in presynaptic nerve terminals (Fig. 1D). Merged images show the juxtaposition of synaptophysin and GLUT3 punctae (Fig. 1E), which suggests a synaptic location of GLUT3." 22/2/2018 Pim - Based on the known transmembrane topology of the protein, the "integral component of ... membrane" term was chosen.. Experimental description: Materials and methods section: "Cell culture" -Literal: "p.1991: "Cultured embryonic day (E) 18 rat cortical and hippocampal neurons were prepared as described previously..."

Annotated activities:
1. activity of Slc2a3 [cell fractionation, cell-based assay, confocal microscopy, immunodetection assay, qualitative western immunoblotting: PMID 21307237]
   occurs in: synaptic membrane (part of glutamatergic synapse (part of hippocampal formation)) [PMID 21307237]

Gene products: Slc2a3